N-(4-oxoglutaryl)-L-cysteinylglycine (cpd32627) in ModelSEED biochemistry

formula C10H12N2O7S, charge -2, mass 304.274; SMILES O=C([O-])CNC(=O)[C@H](CS)NC(=O)CCC(=O)C(=O)[O-]; InChIKey PMIVQUCENWNWHX-YFKPBYRVSA-L

Synonyms: 5-({(2R)-1-[(carboxylatomethyl)amino]-1-oxo-3-sulfanylpropan-2-yl}amino)-2,5-dioxopentanoate; deaminated glutathione

MetaCyc CPD-19971; ChEBI 138256

Formed in:
- GSH + Deaminated-Amine-Donors <=> H+ + Aminated-Amine-Donors + N-(4-oxoglutaryl)-L-cysteinylglycine (rxn44892)
Consumed in:
- H2O + N-(4-oxoglutaryl)-L-cysteinylglycine <=> 2-Oxoglutarate + Cys-Gly (rxn42246, EC 3.5.1.128)